MNXR183314: alpha-D-ribose-1-methylphosphonate-5-phosphate C-P-lyase (methane forming)

Reaction: alpha-D-ribose 1,2-cyclic phosphate 5-phosphate (MNXM13282) + methane (MNXM739586) = alpha-D-ribose 1-methylphosphonate 5-phosphate (MNXM13283)
Mass and charge balanced.
Compounds:
- alpha-D-ribose 1,2-cyclic phosphate 5-phosphate (MNXM13282; chebi:68687), C5H7O10P2, charge -3, SMILES O=P([O-])([O-])OC[C@H]1O[C@@H]2OP(=O)([O-])O[C@@H]2[C@@H]1O
- methane (MNXM739586; chebi:16183), CH4, charge 0, SMILES [H]C([H])([H])[H]
- alpha-D-ribose 1-methylphosphonate 5-phosphate (MNXM13283; chebi:68686), C6H11O10P2, charge -3, SMILES CP(=O)([O-])O[C@H]1O[C@H](COP(=O)([O-])[O-])[C@@H](O)[C@H]1O
EC numbers: 4.7.1.1 (alpha-D-ribose 1-methylphosphonate 5-phosphate C-P-lyase)

The same reaction in each source database:
- ModelSEED rxn40081 (alpha-D-ribose-1-methylphosphonate-5-phosphate C-P-lyase (methane forming)): PRPn = Methane + 5-phospho-alpha-D-ribosyl 1,2-cyclic phosphate
